Wnt/Beta-catenin signalling pathway
A Review on the Crosstalk between Insulin and Wnt/β-Catenin Signalling for Bone Health. Sok Kuan Wong, et al. Int J Mol Sci. 2023 Aug;24(15). PMC10419059, F3

The Wnt/β-catenin signalling pathway. Abbreviations: Axin, axis inhibition protein; APC, adenomatosis polyposis coli; CK1α, casein kinase 1α; DKK1, Dickkopf-related protein 1; DKK2, Dickkopf-related protein 2; Dsh, phosphoprotein Dishevelled; GSK3β, glycogen synthase kinase-3 beta; LEF, lymphoid enhancing factor; LRP4/5/6, lipoprotein receptor-related protein 4/5/6; p-β-catenin, phosphorylated β-catenin; p-GSK3β, phosphorylated glycogen synthase kinase-3 beta; sFRP-1, secreted frizzled-related protein-1; TCF, T-cell factor

Automatic matches of the figure's words to Homo sapiens gene names (unchecked): CTNNB1, SFRP1, DKK1, DKK2, LRP4, LRP5, LRP6, APC
